Aminoacyl-tRNA biosynthesis in Pseudomonas aeruginosa UCBPP-PA14
Subsystem of Pseudomonas aeruginosa PA14 (BioModels MODEL2205090001), a genome-scale metabolic model of Pseudomonas aeruginosa UCBPP-PA14. It holds 8 reactions and 9 genes.
The model assigns no subsystems; reactions are grouped by the KEGG pathway of their KEGG reaction, so a group may be only a fragment of its pathway.

1. Glutamyl-tRNA synthetase, EC 6.1.1.24, 6.1.1.-, 6.1.1.17
   ATP + L-Glutamate + TRNA (Glu) -> AMP + L-Glutamyl-tRNA(Glu) + Diphosphate  (cytosol)
   Genes: PA14_23560

2. Histidyl-tRNA synthetase, EC 6.1.1.21
   TRNA(His) + ATP + L-Histidine -> L-Histidyl-tRNA(His) + AMP + Diphosphate  (cytosol)
   Genes: PA14_14890

3. Methionyl-tRNA synthetase, EC 6.1.1.10
   TRNA(Met) + ATP + L-Methionine -> L-Methionyl-tRNA (Met) + AMP + Diphosphate  (cytosol)
   Genes: PA14_19050

4. Tryptophanyl-tRNA synthetase, EC 6.1.1.2
   TRNA(Trp) + ATP + L-Tryptophan -> L-Tryptophanyl-tRNA(Trp) + AMP + Diphosphate  (cytosol)
   Genes: PA14_57670

5. Leucyl-tRNA synthetase, EC 6.1.1.4
   TRNA(Leu) + ATP + L-Leucine -> L-Leucyl-tRNA(Leu) + AMP + Diphosphate  (cytosol)
   Genes: PA14_12230

6. Tyrosyl-tRNA synthetase, EC 6.1.1.1
   TRNA(Tyr) + ATP + L-Tyrosine -> L-Tyrosyl-tRNA(Tyr) + AMP + Diphosphate  (cytosol)
   Genes: PA14_08560 or PA14_10420

7. Arginyl-tRNA synthetase, EC 6.1.1.19
   TRNA(Arg) + L-Arginine + ATP -> L-Arginyl-tRNA(Arg) + AMP + Diphosphate  (cytosol)
   Genes: PA14_66750

8. Threonyl-tRNA synthetase, EC 6.1.1.3
   TRNA(Thr) + ATP + L-Threonine -> L-Threonyl-tRNA(Thr) + AMP + Diphosphate  (cytosol)
   Genes: PA14_28650

Genes: PA14_23560, PA14_14890, PA14_19050, PA14_57670, PA14_12230, PA14_08560, PA14_10420, PA14_66750, PA14_28650